Lipoic acid metabolism (PW000770, pae00785)

Organism: Pseudomonas aeruginosa PAO1
Source: PAMDB

Proteins:
Lipoyl synthase (lipA, PA2862); Octanoyltransferase (lipB, PA3997)

Metabolites:
5'-Deoxyadenosine; Adenosine monophosphate; Adenosine triphosphate; Caprylic acid; Hydrogen ion; L-Methionine; Magnesium; Pyrophosphate; S-Adenosylmethionine